Curated chemical-gene interactions, Comparative Toxicogenomics Database
Organism: Cricetulus griseus

The compound results in increased activity of protein:
- GSR, SOD1 (PMID 17728093)

The compound results in decreased activity of protein:
- CAT (PMID 17728093)

Interactions in context:
- Acetylcysteine inhibits the reaction [the compound results in decreased activity of CAT protein] (PMID 17728093)
- Buthionine Sulfoximine promotes the reaction [the compound results in decreased activity of CAT protein] (PMID 17728093)
- Acetylcysteine inhibits the reaction [the compound results in increased activity of SOD1 protein] (PMID 17728093)
- Buthionine Sulfoximine promotes the reaction [the compound results in increased activity of SOD1 protein] (PMID 17728093)
- [the compound co-treated with Acetylcysteine] results in decreased activity of SOD2 protein (PMID 17728093)

Compound: Thiram (MeSH D013893)
